Possible Homo sapiens genes, matched automatically to the figure's text: EGFR, GPI, OGT, ITGB1, GAPDH, PDC

Caption: Extracellular glucose is taken up by glucose transporters, including GLUT3, as well as by diffusion and is metabolized by hexokinase (HK) and glucose-6-phosphate isomerase (GPI) to enter different metabolic pathways. The glycolytic pathway includes subsequent steps mediated by PFK, ALDO, and GAPDH; LDH also supports the glycolytic pathway by production of the GAPDH coenzyme NAD+. These enzymes were all upregulated in T4-2 cells, leading to loss of integration of form and function. The sAC-EPAC-RAP1 pathway regulates β1 integrin positively, most likely via a direct link between ATP production in the glycolytic pathway and cAMP generation by sAC, which is mediated by tumor-specific PKM2-sAC association. HBP (dashed outline) is rate-limited by GFPT, which is also upregulated via activation of oncogenic signaling. Downstream O-GlcNAcylation of target proteins mediated by OGT regulates β1 integrin, EGFR, and GLUT3 expression. Inhibition of any of the key metabolic enzymes or the key signaling molecules results in suppression of all the others, reestablishment of the polarized acinar structure, and growth arrest. See Results and Discussion for details. Fonts distinguish metabolites (italic), proteins (bold), and genes (bold and italic). Colored text highlights proteins upregulated in T4-2 cells (orange), energy carrier molecules (green), and chemical reagents that do (red) or do not (purple) induce phenotypic reversion. 2DGP, 2DG-phosphate; G6P, glucose-6-phosphate; F1,6BP, fructiose-1,6-bisphosphate; GAD3P, glyceraldehyde-3-phosphate; DHAP, dihydroxyacetone phosphate; 1,3BPG, 1,3-bisphosphoglycerate; GlcNAc, N-acetylglucosamine.
Paper: Increased sugar uptake promotes oncogenesis via EPAC/RAP1 and O-GlcNAc pathways. Yasuhito Onodera, et al. J Clin Invest. 2014 Jan 2;124(1):367-384. PMC3871217, F12
Pathway figure: Increased sugar uptake promotes oncogenesis via EPAC/RAP1 and O-GlcNAc pathways
